# DNA repair complex NEIL1-PNK-Pol(beta)-LigIII(alpha)-XRCC1

Organism: Homo sapiens
Source: CORUM
Purification: anti bait coimmunoprecipitation
Reference: PMID 15260972

Subunits (5):
- LIG3 (DNA ligase 3): DNA ligase 3
- NEIL1 (nei like DNA glycosylase 1): Endonuclease 8-like 1
- PDXK (pyridoxal kinase): Pyridoxal kinase
- POLB (DNA polymerase beta): DNA polymerase beta
- XRCC1 (X-ray repair cross complementing 1): DNA repair protein XRCC1

Functions: DNA binding; nucleus; DNA repair
